Pathway figure: Regulation of cyclin D1 degradation
Paper: The regulation of cyclin D1 degradation: roles in cancer development and the potential for therapeutic invention. John P Alao. Mol Cancer. 2007;6:24-24. PMC1851974, Figure 2
Text mining of the figure suggests these Homo sapiens genes: CCND1, FBXW8, CDK6, CDK4, TF, DYRK1B, GSK3B

Caption: Regulation of cyclin D1 degradation. A. Cyclin D1 does not contain a nuclear localization signal (NLS) [159] and its sequestration may result in accumulation within the cytoplasm [45, 75, 76]. B. Cytoplasmic cyclin D1 is transported into the nucleus in association with its binding partners e.g CDK4 and possibly various transcription factors (TF) [159-161]. C. p38SAPK2 has been shown to phosphorylate cyclin D1 on threonine residue 286 (T286) and induce its proteasomal degradation [49, 114]. It is unclear if the F-box proteins FBX4 and FBXW8 are involved in mediating p38SAPK2 induced cyclin D1 degradation in the cytoplasm. D, E. Within the nucleus, active cyclin dependent kinase 4 (CDK4) or CDK6- cyclin D1 complexes phosphorylate the retinoblastoma protein (RB) [2]. Cyclin D1 can also influence the activity of various transcription factors independently of CDK4/6 [4]. F. Free cyclin D1 is degraded through the ubiquitin dependent 26S proteasomal degradation pathway independently of glycogen synthase kinase 3β (GSK3β) [46]. Antizyme can also mediate cyclin D1 degradation via the 26S proteasome independently of ubiquitin [56]. G, H. GSK3β phosphorylates cyclin D1 on T286 which facilitates its nuclear export by the exportin CRM1. GSK3β influences cyclin D1 stability since the phosphorylated form of the cyclin is subsequently degraded within the cytoplasm [5, 6, 40]. I. Phosphorylation of T288 is mediated by the mirk/Dyrk 1b kinase and can induce cyclin D1 degradation [47]. J. FBX4 and FBXW8 ubiquitylate phosphorylated cyclin D1 within the cytoplasm, targeting it for 26S proteasomal degradation [8, 9].
